Ortholog: O-antigen biosynthesis alpha-1,3-rhamnosyltransferase
KEGG ortholog K24656
Symbol: wbpY
EC: 2.4.1.-

Genes in model organisms
  Pseudomonas aeruginosa PAO1: wbpY
